marA regulon
Escherichia coli str. K-12 substr. MG1655, Abasy Atlas

Regulator gene: b1531, DNA-binding transcriptional dual regulator MarA

Activated targets (42):
- marA (b1531), MarA DNA-binding transcriptional dual regulator: strong evidence
- marB (b1532), multiple antibiotic resistance protein: strong evidence
- acrZ (b0762), small membrane protein that interacts with the AcrAB-TolC multidrug efflux pump: weak evidence
- poxB (b0871), pyruvate oxidase monomer: weak evidence
- acnA (b1276), aconitate hydratase 1: strong evidence
- acrB (b0462), AcrAB-TolC multidrug efflux system - permease subunit: strong evidence
- pqiB (b0951), paraquat-inducible protein B: strong evidence
- acrA (b0463), AcrAB-TolC multidrug efflux system - membrane fusion protein: strong evidence
- putA (b1014), fused PutA transcriptional repressor / proline dehydrogenase / 1-pyrroline-5-carboxylate dehydrogenase: strong evidence
- marR (b1530), MarR transcriptional repressor: strong evidence
- xseA (b2509), exonuclease VII, large subunit: strong evidence
- ariR (b1166), regulator of acid resistance, influenced by indole: strong evidence
- waaZ (b3624), protein involved in KdoIII attachment during lipopolysaccharide core biosynthesis: weak evidence
- waaY (b3625), lipopolysaccharide core heptose (II) kinase: weak evidence
- pqiA (b0950), paraquat-inducible protein A: strong evidence
- aldA (b1415), AldA: weak evidence
- inaA (b2237), pH-inducible protein involved in stress response: strong evidence
- ygiC (b3038), predicted enzyme with ATPase activity: weak evidence
- ycgZ (b1164), predicted protein: strong evidence
- ymgA (b1165), protein involved in biofilm formation: strong evidence
- fumC (b1611), fumarase C monomer: strong evidence
- fpr (b3924), flavodoxin NADP+ reductase: strong evidence
- decR, DNA-binding transcriptional activator DecR: weak evidence
- ygiB (b3037), conserved outer membrane protein: weak evidence
- b4439, ncRNA: strong evidence
- ybjC (b0850), predicted inner membrane protein: weak evidence
- sodA (b3908), SodA: strong evidence
- ybjN (b0853), predicted oxidoreductase: weak evidence
- tolC (b3035), TolC monomer: weak evidence
- nfsA (b0851), NADPH nitroreductase: weak evidence
- mlaE (b3194), MlaE: strong evidence
- mlaF (b3195), MlaF: strong evidence
- nfsB (b0578), NfsB monomer: strong evidence
- mlaD (b3193), MlaD: strong evidence
- mlaB (b3191), MlaB: strong evidence
- mlaC (b3192), MlaC: strong evidence
- nfo (b2159), endonuclease IV: weak evidence
- zwf (b1852), glucose 6-phosphate-1-dehydrogenase: strong evidence
- yncE (b1452), conserved protein: weak evidence
- ymgC (b1167), protein involved in biofilm formation: strong evidence
- rimK (b0852), ribosomal protein S6 modification protein: weak evidence
- ymbA (b0952), conserved protein: strong evidence

Repressed targets (10):
- rob (b4396), Rob DNA-binding transcriptional activator: strong evidence
- purA (b4177), PurA: strong evidence
- dctR (b3507), predicted DNA-binding transcriptional regulator: weak evidence
- lacA (b0342), galactoside O-acetyltransferase monomer: strong evidence
- lacY (b0343), lactose / melibiose:H+ symporter LacY: strong evidence
- lacZ (b0344), β-galactosidase monomer: strong evidence
- yhiD (b3508), predicted Mg(2+) transport ATPase: strong evidence
- hdeB (b3509), acid stress chaperone: strong evidence
- hdeA (b3510), acid-resistance protein, possible chaperone: strong evidence
- slp (b3506), starvation lipoprotein: weak evidence
